A mathematical model (Homo sapiens)

Compartments: extracellular volume (size 1) GO:0005615; cytoplasm (size 1) GO:0005737; endosomal volume (size 4.3e-06) GO:0005768

Species
- t_EGF_EGFR*: symbol EGF_EGFR_act; in cytoplasm; initial 0; fixed
- t_ERK_PP: symbol ERK_PP; in cytoplasm; initial 0; fixed
- t_MEK_PP: symbol MEK_PP; in cytoplasm; initial 0; fixed
- t_Raf*: symbol Raf_act; in cytoplasm; initial 0; fixed
- t_Ras_GTP: symbol Ras_GTP; in cytoplasm; initial 0; fixed
- t_SHC_P_t: symbol SHC_P_t; in cytoplasm; initial 0; fixed
- EGF: symbol x1; in extracellular volume; initial 4962; fixed; UniProt P01133 EGF. 4962 molecules correspond roughly to 50 ng/ml, concentration used throughout the article (MW~6045 Da, vol=1e-12l) Similarly, 496.2 molecules correspond roughly to 5 ng/ml, 49.62 molecules correspond roughly to .5 ng/ml, 12.405 molecules correspond roughly to 0.125 ng/ml, 6.2025 molecules correspond roughly to 0.0625 ng/ml
- EGF-EGFRi: symbol x10; in cytoplasm; initial 0; UniProt P00533 EGFR; UniProt P01133 EGF
- EGF-EGFRi^2: symbol x11; in cytoplasm; initial 0; UniProt P01133 EGF; UniProt P00533 EGFR
- Prot: symbol x12; in cytoplasm; initial 81000; GO:0030119
- EGFideg: symbol x13; in endosomal volume; initial 0
- GAP: symbol x14; in cytoplasm; initial 12000; UniProt P20936 RASA1; InterPro IPR001936; OMIM:139150
- EGF-EGFR*^2-GAP: symbol x15; in endosomal volume; initial 0; UniProt P01133 EGF; UniProt P00533 EGFR; UniProt P20936 RASA1
- EGFi: symbol x16; in cytoplasm; initial 0; UniProt P01133 EGF
- EGF-EGFRi*^2-GAP: symbol x17; in cytoplasm; initial 0; UniProt P20936 RASA1; UniProt P00533 EGFR; UniProt P01133 EGF
- EGF-EGFRi*^2-GAP-Grb2: symbol x18; in cytoplasm; initial 0; UniProt P62993 GRB2; UniProt P20936 RASA1; UniProt P00533 EGFR; UniProt P01133 EGF
- EGF-EGFRi*^2-GAP-Grb2-Sos: symbol x19; in cytoplasm; initial 0; UniProt Q07889 SOS1; UniProt P62993 GRB2; UniProt P20936 RASA1; UniProt P00533 EGFR; UniProt P01133 EGF
- EGFR: symbol x2; in extracellular volume; initial 50000; UniProt P00533 EGFR
- EGF-EGFRi*^2-GAP-Grb2-Sos-Ras-GDP: symbol x20; in cytoplasm; initial 0; CHEBI:17552; UniProt P01112 HRAS; UniProt Q07889 SOS1; UniProt P62993 GRB2; UniProt P20936 RASA1; UniProt P00533 EGFR; UniProt P01133 EGF
- EGF-EGFRi*^2-GAP-Grb2-Sos-Ras-GTP: symbol x21; in cytoplasm; initial 0; CHEBI:15996; UniProt P01112 HRAS; UniProt Q07889 SOS1; UniProt P62993 GRB2; UniProt P20936 RASA1; UniProt P00533 EGFR; UniProt P01133 EGF
- Grb2: symbol x22; in cytoplasm; initial 11000; UniProt P62993 GRB2; OMIM:108355
- EGF-EGFR*^2-GAP-Grb2: symbol x23; in cytoplasm; initial 0; UniProt P62993 GRB2; UniProt P20936 RASA1; UniProt P00533 EGFR; UniProt P01133 EGF
- Sos: symbol x24; in cytoplasm; initial 26300; UniProt Q07889 SOS1; OMIM:182530
- EGF-EGFR*^2-GAP-Grb2-Sos: symbol x25; in cytoplasm; initial 0; UniProt Q07889 SOS1; UniProt P62993 GRB2; UniProt P20936 RASA1; UniProt P00533 EGFR; UniProt P01133 EGF
- Ras-GDP: symbol x26; in cytoplasm; initial 72000; CHEBI:17552; UniProt P01112 HRAS
- EGF-EGFR*^2-GAP-Grb2-Sos-Ras-GDP: symbol x27; in cytoplasm; initial 0; CHEBI:17552; UniProt P01112 HRAS; UniProt Q07889 SOS1; UniProt P62993 GRB2; UniProt P20936 RASA1; UniProt P00533 EGFR; UniProt P01133 EGF
- Ras-GTP: symbol x28; in cytoplasm; initial 0; CHEBI:15996; UniProt P01112 HRAS
- EGF-EGFR*^2-GAP-Grb2-Sos-Ras-GTP: symbol x29; in cytoplasm; initial 0; CHEBI:15996; UniProt P01112 HRAS; UniProt Q07889 SOS1; UniProt P62993 GRB2; UniProt P20936 RASA1; UniProt P00533 EGFR; UniProt P01133 EGF
- EGF-EGFR: symbol x3; in cytoplasm; initial 0; Reactome REACT_9893; UniProt P01133 EGF; UniProt P00533 EGFR
- Grb2-Sos: symbol x30; in cytoplasm; initial 40000; UniProt Q07889 SOS1; UniProt P62993 GRB2
- Shc: symbol x31; in cytoplasm; initial 101000; UniProt P98077 SHC2; OMIM:605217
- EGF-EGFR*^2-GAP-Shc: symbol x32; in cytoplasm; initial 0; UniProt P98077 SHC2; UniProt P20936 RASA1; UniProt P00533 EGFR; UniProt P01133 EGF
- EGF-EGFR*^2-GAP-Shc*: symbol x33; in cytoplasm; initial 0; UniProt P98077 SHC2; UniProt P20936 RASA1; UniProt P00533 EGFR; UniProt P01133 EGF
- EGF-EGFR*^2-GAP-Shc*-Grb2: symbol x34; in cytoplasm; initial 0; UniProt P62993 GRB2; UniProt P98077 SHC2; UniProt P20936 RASA1; UniProt P00533 EGFR; UniProt P01133 EGF
- EGF-EGFR*^2-GAP-Shc*-Grb2-Sos: symbol x35; in cytoplasm; initial 0; UniProt Q07889 SOS1; UniProt P62993 GRB2; UniProt P98077 SHC2; UniProt P20936 RASA1; UniProt P00533 EGFR; UniProt P01133 EGF
- EGF-EGFR*^2-GAP-Shc*-Grb2-Sos-Ras-GDP: symbol x36; in cytoplasm; initial 0; CHEBI:17552; UniProt P01112 HRAS; UniProt Q07889 SOS1; UniProt P62993 GRB2; UniProt P98077 SHC2; UniProt P20936 RASA1; UniProt P00533 EGFR; UniProt P01133 EGF
- EGF-EGFR*^2-GAP-Shc*-Grb2-Sos-Ras-GTP: symbol x37; in cytoplasm; initial 0; CHEBI:15996; UniProt P01112 HRAS; UniProt Q07889 SOS1; UniProt P62993 GRB2; UniProt P98077 SHC2; UniProt P20936 RASA1; UniProt P00533 EGFR; UniProt P01133 EGF
- Shc*-Grb2-Sos: symbol x38; in cytoplasm; initial 0; UniProt Q07889 SOS1; UniProt P62993 GRB2; UniProt P98077 SHC2
- Shc*-Grb2: symbol x39; in cytoplasm; initial 0; UniProt P62993 GRB2; UniProt P98077 SHC2
- EGF-EGFR^2: symbol x4; in cytoplasm; initial 0; Reactome REACT_9820; UniProt P01133 EGF; UniProt P00533 EGFR
- Shc*: symbol x40; in cytoplasm; initial 0; UniProt P98077 SHC2
- Raf: symbol x41; in cytoplasm; initial 40000; UniProt P04049 RAF1
- Raf-Ras-GTP: symbol x42; in cytoplasm; initial 0; CHEBI:15996; UniProt P01112 HRAS; UniProt P04049 RAF1
- Ras-GTP*: symbol x43; in cytoplasm; initial 0; CHEBI:15996; UniProt P01112 HRAS
- Phosphotase1: symbol x44; in cytoplasm; initial 40000
- Raf*: symbol x45; in cytoplasm; initial 0; UniProt P04049 RAF1
- Raf*-P'ase: symbol x46; in cytoplasm; initial 0; UniProt P04049 RAF1
- MEK: symbol x47; in cytoplasm; initial 2.2e+07; UniProt Q02750 MAP2K1; UniProt A4QPA9; OMIM:176872
- MEK-Raf*: symbol x48; in cytoplasm; initial 0; UniProt P04049 RAF1; UniProt Q02750 MAP2K1
- MEK-P: symbol x49; in cytoplasm; initial 0; UniProt Q02750 MAP2K1; UniProt A4QPA9; KEGG C00562; OMIM:176872
- EGF-EGFR*^2: symbol x5; in cytoplasm; initial 0; KEGG C00562; UniProt P01133 EGF; UniProt P00533 EGFR
- MEK-P-Raf*: symbol x50; in cytoplasm; initial 0; KEGG C00562; UniProt P04049 RAF1; UniProt Q02750 MAP2K1
- MEK-PP: symbol x51; in cytoplasm; initial 0; UniProt Q02750 MAP2K1; KEGG C00562
- MEK-PP-P'ase2: symbol x52; in cytoplasm; initial 0; KEGG C00562; UniProt Q9BZL4 PPP1R12C; UniProt Q02750 MAP2K1
- Phosphatase2: symbol x53; in cytoplasm; initial 40000
- MEK-P-P'ase2: symbol x54; in cytoplasm; initial 0; KEGG C00562; UniProt Q02750 MAP2K1; UniProt Q9BZL4 PPP1R12C
- ERK: symbol x55; in cytoplasm; initial 2.1e+07; UniProt P28482 MAPK1; OMIM:176948
- ERK-MEK-PP: symbol x56; in cytoplasm; initial 0; KEGG C00562; UniProt P28482 MAPK1; UniProt Q02750 MAP2K1
- ERK-P: symbol x57; in cytoplasm; initial 0; UniProt P28482 MAPK1; KEGG C00562
- ERK-P-MEK-PP: symbol x58; in cytoplasm; initial 0; KEGG C00562; UniProt P28482 MAPK1; UniProt Q02750 MAP2K1
- ERK-PP: symbol x59; in cytoplasm; initial 0; UniProt P28482 MAPK1; KEGG C00562
- EGFRi: symbol x6; in cytoplasm; initial 0; UniProt P00533 EGFR
- Phosphotase3: symbol x60; in cytoplasm; initial 1e+07
- ERK-PP-P'ase3: symbol x61; in cytoplasm; initial 0; KEGG C00562; UniProt P28482 MAPK1
- ERK-P-P'ase3: symbol x62; in cytoplasm; initial 0; KEGG C00562; UniProt P28482 MAPK1
- EGF-EGFRi*^2-GAP-Shc: symbol x63; in cytoplasm; initial 0; UniProt P98077 SHC2; UniProt P20936 RASA1; UniProt P01133 EGF; UniProt P00533 EGFR
- EGF-EGFRi*^2-GAP-Shc*: symbol x64; in cytoplasm; initial 0; UniProt P98077 SHC2; UniProt P20936 RASA1; UniProt P00533 EGFR; UniProt P01133 EGF
- EGF-EGFRi*^2-GAP-Shc*-Grb2: symbol x65; in cytoplasm; initial 0; UniProt P62993 GRB2; UniProt P98077 SHC2; UniProt P20936 RASA1; UniProt P01133 EGF; UniProt P00533 EGFR
- EGF-EGFRi*^2-GAP-Shc*-Grb2-Sos: symbol x66; in cytoplasm; initial 0; UniProt Q07889 SOS1; UniProt P62993 GRB2; UniProt P98077 SHC2; UniProt P20936 RASA1; UniProt P00533 EGFR; UniProt P01133 EGF
- EGF-EGFRi*^2-GAP-Shc*-Grb2-Sos-Ras-GDP: symbol x67; in cytoplasm; initial 0; CHEBI:17552; UniProt P01112 HRAS; UniProt P62993 GRB2; UniProt Q07889 SOS1; UniProt P98077 SHC2; UniProt P20936 RASA1; UniProt P00533 EGFR; UniProt P01133 EGF
- EGF-EGFRi*^2-GAP-Shc*-Grb2-Sos-Ras-GTP: symbol x68; in cytoplasm; initial 0; CHEBI:15996; UniProt P01112 HRAS; UniProt Q07889 SOS1; UniProt P62993 GRB2; UniProt P20936 RASA1; UniProt P98077 SHC2; UniProt P00533 EGFR; UniProt P01133 EGF
- Rasi-GTP: symbol x69; in cytoplasm; initial 0; CHEBI:15996; UniProt P01112 HRAS
- EGF-EGFR*^2-GAP-Grb2-Prot: symbol x7; in cytoplasm; initial 0; UniProt P01133 EGF; UniProt P00533 EGFR; UniProt P62993 GRB2; UniProt P20936 RASA1; GO:0030119
- Rafi-Rasi-GTP: symbol x70; in cytoplasm; initial 0; CHEBI:15996; UniProt P01112 HRAS; UniProt P04049 RAF1
- Rasi-GTP*: symbol x71; in cytoplasm; initial 0; CHEBI:15996; UniProt P01112 HRAS
- Rafi*: symbol x72; in cytoplasm; initial 0; UniProt P04049 RAF1
- Rafi*-P'ase: symbol x73; in cytoplasm; initial 0; UniProt P04049 RAF1
- MEKi-Rafi*: symbol x74; in cytoplasm; initial 0; UniProt P04049 RAF1; UniProt Q02750 MAP2K1
- MEKi-P: symbol x75; in cytoplasm; initial 0; UniProt Q02750 MAP2K1; KEGG C00562
- MEKi-P-Rafi*: symbol x76; in cytoplasm; initial 0; KEGG C00562; UniProt P04049 RAF1; UniProt Q02750 MAP2K1
- MEKi-PP: symbol x77; in cytoplasm; initial 0; UniProt Q02750 MAP2K1; KEGG C00562
- MEKi-PP-P'ase2i: symbol x78; in cytoplasm; initial 0; KEGG C00562; UniProt Q02750 MAP2K1
- MEKi-P-P'ase2i: symbol x79; in cytoplasm; initial 0; KEGG C00562; UniProt Q02750 MAP2K1
- EGF-EGFRi*^2: symbol x8; in cytoplasm; initial 0; UniProt P00533 EGFR; UniProt P01133 EGF
- ERKi-MEKi-PP: symbol x80; in cytoplasm; initial 0; KEGG C00562; UniProt Q02750 MAP2K1; UniProt P28482 MAPK1
- ERKi-P: symbol x81; in cytoplasm; initial 0; UniProt P28482 MAPK1; KEGG C00562
- ERKi-P-MEKi-PP: symbol x82; in cytoplasm; initial 0; KEGG C00562; UniProt P28482 MAPK1; UniProt Q02750 MAP2K1
- ERKi-PP: symbol x83; in cytoplasm; initial 0; UniProt P28482 MAPK1; KEGG C00562
- ERKi-PP-P'ase3i: symbol x84; in cytoplasm; initial 0; KEGG C00562; UniProt P28482 MAPK1
- ERKi-P-P'ase3i: symbol x85; in cytoplasm; initial 0; KEGG C00562; UniProt P28482 MAPK1
- EGFRideg: symbol x86; in cytoplasm; initial 0
- EGF-EGFRi*^2deg: symbol x87; in cytoplasm; initial 0
- EGF-EGFR*^2-GAP-Grb2-Sos-Prot: symbol x88; in cytoplasm; initial 0; UniProt P01133 EGF; UniProt P00533 EGFR; UniProt P62993 GRB2; UniProt P20936 RASA1; UniProt Q07889 SOS1; GO:0030119
- EGF-EGFR*^2-GAP-Grb2-Sos-Ras-GDP-Prot: symbol x89; in cytoplasm; initial 0; CHEBI:17552; UniProt P01133 EGF; UniProt P00533 EGFR; UniProt P20936 RASA1; UniProt P62993 GRB2; UniProt Q07889 SOS1; UniProt P01112 HRAS; GO:0030119
- Proti: symbol x9; in cytoplasm; initial 0; GO:0030119
- EGF-EGFR*^2-GAP-Grb2-Sos-Ras-GTP-Prot: symbol x90; in cytoplasm; initial 0; CHEBI:15996; UniProt P01133 EGF; UniProt P00533 EGFR; UniProt P20936 RASA1; UniProt P62993 GRB2; UniProt Q07889 SOS1; UniProt P01112 HRAS; GO:0030119
- EGF-EGFR*^2-GAP-Shc*-Grb2-Prot: symbol x91; in cytoplasm; initial 0; UniProt P01133 EGF; UniProt P00533 EGFR; UniProt P20936 RASA1; UniProt P98077 SHC2; UniProt P62993 GRB2; GO:0030119
- EGF-EGFR*^2-GAP-Shc*-Grb2-Sos-Prot: symbol x92; in cytoplasm; initial 0; UniProt P01133 EGF; UniProt P00533 EGFR; UniProt P20936 RASA1; UniProt P98077 SHC2; UniProt P62993 GRB2; UniProt Q07889 SOS1; GO:0030119
- EGF-EGFR*^2-GAP-Shc*-Grb2-Sos-Ras-GDP-Prot: symbol x93; in cytoplasm; initial 0; CHEBI:17552; UniProt P01133 EGF; UniProt P00533 EGFR; UniProt P20936 RASA1; UniProt P98077 SHC2; UniProt P62993 GRB2; UniProt Q07889 SOS1; UniProt P01112 HRAS
- EGF-EGFR*^2-GAP-Shc*-Grb2-Sos-Ras-GTP-Prot: symbol x94; in cytoplasm; initial 0; CHEBI:15996; UniProt P01133 EGF; UniProt P00533 EGFR; UniProt P20936 RASA1; UniProt P98077 SHC2; UniProt P62993 GRB2; UniProt Q07889 SOS1; UniProt P01112 HRAS

Reactions
1. v1: EGF + EGFR <=> EGF-EGFR
   rate = k1 * x1 * x2 - kr1 * x3
   GO:0006461
2. v10: EGFRi + EGFi <=> EGF-EGFRi
   rate = k10 * x6 * x16 - kr10 * x10
   GO:0006461
3. v100: Phosphotase3 + ERKi-P <=> ERKi-P-P'ase3i
   rate = k58 * x60 * x81 - kr58 * x85
   GO:0006461
4. v101: ERKi-P-P'ase3i <=> ERK + Phosphotase3
   rate = k59 * x85
   GO:0043241
5. v102: EGF-EGFR*^2-GAP <=> EGF-EGFRi*^2-GAP
   rate = k6 * x15 - kr6 * x17
6. v103: EGF-EGFR*^2-GAP-Shc <=> EGF-EGFRi*^2-GAP-Shc
   rate = k6 * x32 - kr6 * x63
7. v104: EGF-EGFR*^2-GAP-Shc* <=> EGF-EGFRi*^2-GAP-Shc*
   rate = k6 * x33 - kr6 * x64
8. v105: EGF-EGFR*^2-GAP-Grb2-Sos <=> EGF-EGFRi*^2-GAP-Grb2-Sos
   rate = k6 * x25 - kr6 * x19
9. v106: EGF-EGFR*^2-GAP-Grb2-Sos + Prot <=> EGF-EGFR*^2-GAP-Grb2-Sos-Prot
   rate = k4 * x25 * x12 - kr4 * x88
   GO:0006461
10. v107: EGF-EGFR*^2-GAP-Grb2-Sos-Prot <=> Proti + EGF-EGFRi*^2-GAP-Grb2-Sos
   rate = k5 * x88
   GO:0043241
11. v108: EGF-EGFR*^2-GAP-Grb2-Sos-Ras-GDP <=> EGF-EGFRi*^2-GAP-Grb2-Sos-Ras-GDP
   rate = k6 * x27 - kr6 * x20
12. v109: EGF-EGFR*^2-GAP-Grb2-Sos-Ras-GDP + Prot <=> EGF-EGFR*^2-GAP-Grb2-Sos-Ras-GDP-Prot
   rate = k4 * x27 * x12 - kr4 * x89
   GO:0006461
13. v11: 2 EGF-EGFRi <=> EGF-EGFRi^2
   rate = k2 * x10 * x10 - kr2 * x11
   GO:0042803
14. v110: EGF-EGFR*^2-GAP-Grb2-Sos-Ras-GDP-Prot <=> Proti + EGF-EGFRi*^2-GAP-Grb2-Sos-Ras-GDP
   rate = k5 * x89
   GO:0043241
15. v111: EGF-EGFR*^2-GAP-Grb2-Sos-Ras-GTP <=> EGF-EGFRi*^2-GAP-Grb2-Sos-Ras-GTP
   rate = k6 * x29 - kr6 * x21
16. v112: EGF-EGFR*^2-GAP-Grb2-Sos-Ras-GTP + Prot <=> EGF-EGFR*^2-GAP-Grb2-Sos-Ras-GTP-Prot
   rate = k4 * x29 * x12 - kr4 * x90
   GO:0006461
17. v113: EGF-EGFR*^2-GAP-Grb2-Sos-Ras-GTP-Prot <=> Proti + EGF-EGFRi*^2-GAP-Grb2-Sos-Ras-GTP
   rate = k5 * x90
   GO:0043241
18. v114: EGF-EGFR*^2-GAP-Shc*-Grb2 <=> EGF-EGFRi*^2-GAP-Shc*-Grb2
   rate = k6 * x34 - kr6 * x65
19. v115: EGF-EGFR*^2-GAP-Shc*-Grb2 + Prot <=> EGF-EGFR*^2-GAP-Shc*-Grb2-Prot
   rate = k4 * x34 * x12 - kr4 * x91
   GO:0006461
20. v116: EGF-EGFR*^2-GAP-Shc*-Grb2-Prot <=> Proti + EGF-EGFRi*^2-GAP-Shc*-Grb2
   rate = k5 * x91
   GO:0043241
21. v117: EGF-EGFR*^2-GAP-Shc*-Grb2-Sos <=> EGF-EGFRi*^2-GAP-Shc*-Grb2-Sos
   rate = k6 * x35 - kr6 * x66
22. v118: EGF-EGFR*^2-GAP-Shc*-Grb2-Sos + Prot <=> EGF-EGFR*^2-GAP-Shc*-Grb2-Sos-Prot
   rate = k4 * x35 * x12 - kr4 * x92
   GO:0006461
23. v119: EGF-EGFR*^2-GAP-Shc*-Grb2-Sos-Prot <=> Proti + EGF-EGFRi*^2-GAP-Shc*-Grb2-Sos
   rate = k5 * x92
   GO:0043241
24. v12: EGF-EGFRi^2 <=> EGF-EGFRi*^2
   rate = k3 * x11 - kr3 * x8
25. v120: EGF-EGFR*^2-GAP-Shc*-Grb2-Sos-Ras-GDP <=> EGF-EGFRi*^2-GAP-Shc*-Grb2-Sos-Ras-GDP
   rate = k6 * x36 - kr6 * x67
26. v121: EGF-EGFR*^2-GAP-Shc*-Grb2-Sos-Ras-GDP + Prot <=> EGF-EGFR*^2-GAP-Shc*-Grb2-Sos-Ras-GDP-Prot
   rate = k4 * x36 * x12 - kr4 * x93
   GO:0006461
27. v122: EGF-EGFR*^2-GAP-Shc*-Grb2-Sos-Ras-GDP-Prot <=> Proti + EGF-EGFRi*^2-GAP-Shc*-Grb2-Sos-Ras-GDP
   rate = k5 * x93
   GO:0043241
28. v123: EGF-EGFR*^2-GAP-Shc*-Grb2-Sos-Ras-GTP <=> EGF-EGFRi*^2-GAP-Shc*-Grb2-Sos-Ras-GTP
   rate = k6 * x37 - kr6 * x68
29. v124: EGF-EGFR*^2-GAP-Shc*-Grb2-Sos-Ras-GTP + Prot <=> EGF-EGFR*^2-GAP-Shc*-Grb2-Sos-Ras-GTP-Prot
   rate = k4 * x37 * x12 - kr4 * x94
   GO:0006461
30. v125: EGF-EGFR*^2-GAP-Shc*-Grb2-Sos-Ras-GTP-Prot <=> EGF-EGFRi*^2-GAP-Shc*-Grb2-Sos-Ras-GTP + Proti
   rate = k5 * x94
   GO:0043241
31. v13: (nothing) => EGFR
   rate = k13
   GO:0032800
32. v14: EGF-EGFRi*^2 + GAP <=> EGF-EGFRi*^2-GAP
   rate = k14 * x8 * x14 - kr14 * x17
   GO:0006461
33. v15: Proti => Prot
   rate = k15 * x9
34. v16: Grb2 + EGF-EGFR*^2-GAP <=> EGF-EGFR*^2-GAP-Grb2
   rate = k16 * x22 * x15 - kr16 * x23
   GO:0006461
35. v17: Sos + EGF-EGFR*^2-GAP-Grb2 <=> EGF-EGFR*^2-GAP-Grb2-Sos
   rate = k17 * x24 * x23 - kr17 * x25
   GO:0006461
36. v18: Ras-GDP + EGF-EGFR*^2-GAP-Grb2-Sos <=> EGF-EGFR*^2-GAP-Grb2-Sos-Ras-GDP
   rate = k18 * x26 * x25 - kr18 * x27
   GO:0006461
37. v19: EGF-EGFR*^2-GAP-Grb2-Sos-Ras-GDP <=> Ras-GTP + EGF-EGFR*^2-GAP-Grb2-Sos
   rate = k19 * x27 - kr19 * x28 * x25
   GO:0043241
38. v2: 2 EGF-EGFR <=> EGF-EGFR^2
   rate = k2 * x3 * x3 - kr2 * x4
   GO:0042803
39. v20: EGF-EGFR*^2-GAP-Grb2-Sos + Ras-GTP* <=> EGF-EGFR*^2-GAP-Grb2-Sos-Ras-GTP
   rate = k20 * x25 * x43 - kr20 * x29
   GO:0006461
40. v21: EGF-EGFR*^2-GAP-Grb2-Sos-Ras-GTP <=> EGF-EGFR*^2-GAP-Grb2-Sos + Ras-GDP
   rate = k21 * x29 - kr21 * x25 * x26
   GO:0043241
41. v22: Shc + EGF-EGFR*^2-GAP <=> EGF-EGFR*^2-GAP-Shc
   rate = k22 * x31 * x15 - kr22 * x32
   GO:0006461
42. v23: EGF-EGFR*^2-GAP-Shc <=> EGF-EGFR*^2-GAP-Shc*
   rate = k23 * x32 - kr23 * x33
   GO:0006461
43. v24: Grb2 + EGF-EGFR*^2-GAP-Shc* <=> EGF-EGFR*^2-GAP-Shc*-Grb2
   rate = k24 * x22 * x33 - kr24 * x34
   GO:0006461
44. v25: Sos + EGF-EGFR*^2-GAP-Shc*-Grb2 <=> EGF-EGFR*^2-GAP-Shc*-Grb2-Sos
   rate = k25 * x24 * x34 - kr25 * x35
   GO:0006461
45. v26: Ras-GDP + EGF-EGFR*^2-GAP-Shc*-Grb2-Sos <=> EGF-EGFR*^2-GAP-Shc*-Grb2-Sos-Ras-GDP
   rate = k18 * x26 * x35 - kr18 * x36
   GO:0006461
46. v27: EGF-EGFR*^2-GAP-Shc*-Grb2-Sos-Ras-GDP <=> EGF-EGFR*^2-GAP-Shc*-Grb2-Sos + Ras-GTP
   rate = k19 * x36 - kr19 * x35 * x28
   GO:0043241
47. v28: Ras-GTP + Raf <=> Raf-Ras-GTP
   rate = k28 * x28 * x41 - kr28 * x42
   GO:0006461
48. v29: Raf-Ras-GTP <=> Ras-GTP* + Raf*
   rate = k29 * x42 - kr29 * x43 * x45
   GO:0043241
49. v3: EGF-EGFR^2 <=> EGF-EGFR*^2
   rate = k3 * x4 - kr3 * x5
50. v30: EGF-EGFR*^2-GAP-Shc*-Grb2-Sos + Ras-GTP* <=> EGF-EGFR*^2-GAP-Shc*-Grb2-Sos-Ras-GTP
   rate = k20 * x35 * x43 - kr20 * x37
   GO:0006461
51. v31: EGF-EGFR*^2-GAP-Shc*-Grb2-Sos-Ras-GTP <=> EGF-EGFR*^2-GAP-Shc*-Grb2-Sos + Ras-GDP
   rate = k21 * x37 - kr21 * x35 * x26
   GO:0043241
52. v32: EGF-EGFR*^2-GAP-Shc*-Grb2-Sos <=> EGF-EGFR*^2-GAP + Shc*-Grb2-Sos
   rate = k32 * x35 - kr32 * x15 * x38
   GO:0043241
53. v33: Shc*-Grb2-Sos <=> Shc* + Grb2-Sos
   rate = k33 * x38 - kr33 * x40 * x30
   GO:0043241
54. v34: EGF-EGFR*^2-GAP-Grb2-Sos <=> EGF-EGFR*^2-GAP + Grb2-Sos
   rate = k34 * x25 - kr34 * x15 * x30
   GO:0043241
55. v35: Grb2-Sos <=> Sos + Grb2
   rate = k35 * x30 - kr35 * x24 * x22
   GO:0043241
56. v36: Shc* => Shc
   rate = Vm36 * x40 / (Km36 + x40)
57. v37: EGF-EGFR*^2-GAP-Shc* <=> EGF-EGFR*^2-GAP + Shc*
   rate = k37 * x33 - kr37 * x15 * x40
   GO:0043241
58. v38: Grb2 + Shc* <=> Shc*-Grb2
   rate = k24 * x22 * x40 - kr24 * x39
   GO:0006461
59. v39: EGF-EGFR*^2-GAP-Shc*-Grb2 <=> EGF-EGFR*^2-GAP + Shc*-Grb2
   rate = k37 * x34 - kr37 * x15 * x39
   GO:0043241
60. v4: EGF-EGFR*^2-GAP-Grb2 + Prot <=> EGF-EGFR*^2-GAP-Grb2-Prot
   rate = k4 * x23 * x12 - kr4 * x7
   GO:0006461
61. v40: Sos + Shc*-Grb2 <=> Shc*-Grb2-Sos
   rate = k40 * x24 * x39 - kr40 * x38
   GO:0006461
62. v41: Grb2-Sos + EGF-EGFR*^2-GAP-Shc* <=> EGF-EGFR*^2-GAP-Shc*-Grb2-Sos
   rate = k41 * x30 * x33 - kr41 * x35
   GO:0006461
63. v42: Phosphotase1 + Raf* <=> Raf*-P'ase
   rate = k42 * x44 * x45 - kr42 * x46
   GO:0006461
64. v43: Raf*-P'ase <=> Raf + Phosphotase1
   rate = k43 * x46
   GO:0006461
65. v44: MEK + Raf* <=> MEK-Raf*
   rate = k44 * x47 * x45 - kr44 * x48
   GO:0006461
66. v45: MEK-Raf* <=> MEK-P + Raf*
   rate = k45 * x48
   GO:0043241
67. v46: MEK-P + Raf* <=> MEK-P-Raf*
   rate = k44 * x49 * x45 - kr44 * x50
   GO:0006461
68. v47: MEK-P-Raf* <=> MEK-PP + Raf*
   rate = k47 * x50
   GO:0043241
69. v48: MEK-PP + Phosphatase2 <=> MEK-PP-P'ase2
   rate = k48 * x51 * x53 - kr48 * x52
   GO:0006461
70. v49: MEK-PP-P'ase2 <=> MEK-P + Phosphatase2
   rate = k49 * x52
   GO:0043241
71. v5: EGF-EGFR*^2-GAP-Grb2-Prot <=> EGF-EGFRi*^2-GAP-Grb2 + Proti
   rate = k5 * x7
   GO:0043241
72. v50: Phosphatase2 + MEK-P <=> MEK-P-P'ase2
   rate = k50 * x53 * x49 - kr50 * x54
   GO:0006461
73. v51: MEK-P-P'ase2 <=> MEK + Phosphatase2
   rate = k49 * x54
   GO:0043241
74. v52: ERK + MEK-PP <=> ERK-MEK-PP
   rate = k52 * x55 * x51 - kr52 * x56
   GO:0006461
75. v53: ERK-MEK-PP <=> MEK-PP + ERK-P
   rate = k53 * x56
   GO:0043241
76. v54: MEK-PP + ERK-P <=> ERK-P-MEK-PP
   rate = k52 * x51 * x57 - kr52 * x58
   GO:0006461
77. v55: ERK-P-MEK-PP <=> ERK-PP + MEK-PP
   rate = k55 * x58
   GO:0043241
78. v56: ERK-PP + Phosphotase3 <=> ERK-PP-P'ase3
   rate = k56 * x59 * x60 - kr56 * x61
   GO:0006461
79. v57: ERK-PP-P'ase3 <=> ERK-P + Phosphotase3
   rate = k57 * x61
   GO:0043241
80. v58: Phosphotase3 + ERK-P <=> ERK-P-P'ase3
   rate = k58 * x60 * x57 - kr58 * x62
   GO:0006461
81. v59: ERK-P-P'ase3 <=> ERK + Phosphotase3
   rate = k59 * x62
   GO:0043241
82. v6: EGFR <=> EGFRi
   rate = k6 * x2 - kr6 * x6
83. v60: EGFRi => EGFRideg
   rate = k60 * x6
   GO:0030163
84. v61: EGFi => EGFideg
   rate = k61 * x16
   GO:0030163
85. v62: EGF-EGFRi*^2 => EGF-EGFRi*^2deg
   rate = k60 * x8
   GO:0030163
86. v63: EGF-EGFRi*^2-GAP + Grb2 <=> EGF-EGFRi*^2-GAP-Grb2
   rate = k16 * x17 * x22 - kr16 * x18
   GO:0006461
87. v64: Sos + EGF-EGFRi*^2-GAP-Grb2 <=> EGF-EGFRi*^2-GAP-Grb2-Sos
   rate = k17 * x24 * x18 - kr17 * x19
   GO:0006461
88. v65: Ras-GDP + EGF-EGFRi*^2-GAP-Grb2-Sos <=> EGF-EGFRi*^2-GAP-Grb2-Sos-Ras-GDP
   rate = k18 * x26 * x19 - kr18 * x20
   GO:0006461
89. v66: EGF-EGFRi*^2-GAP-Grb2-Sos-Ras-GDP <=> Rasi-GTP + EGF-EGFRi*^2-GAP-Grb2-Sos
   rate = k19 * x20 - kr19 * x69 * x19
   GO:0043241
90. v67: Rasi-GTP* + EGF-EGFRi*^2-GAP-Grb2-Sos <=> EGF-EGFRi*^2-GAP-Grb2-Sos-Ras-GTP
   rate = k20 * x71 * x19 - kr20 * x21
   GO:0006461
91. v68: EGF-EGFRi*^2-GAP-Grb2-Sos-Ras-GTP <=> EGF-EGFRi*^2-GAP-Grb2-Sos + Ras-GDP
   rate = k21 * x21 - kr21 * x19 * x26
   GO:0043241
92. v69: Shc + EGF-EGFRi*^2-GAP <=> EGF-EGFRi*^2-GAP-Shc
   rate = k22 * x31 * x17 - kr22 * x63
   GO:0006461
93. v7: EGF-EGFR*^2 => EGF-EGFRi*^2
   rate = k7 * x5
94. v70: EGF-EGFRi*^2-GAP-Shc <=> EGF-EGFRi*^2-GAP-Shc*
   rate = k23 * x63 - kr23 * x64
95. v71: Grb2 + EGF-EGFRi*^2-GAP-Shc* <=> EGF-EGFRi*^2-GAP-Shc*-Grb2
   rate = k24 * x22 * x64 - kr24 * x65
   GO:0006461
96. v72: Sos + EGF-EGFRi*^2-GAP-Shc*-Grb2 <=> EGF-EGFRi*^2-GAP-Shc*-Grb2-Sos
   rate = k25 * x24 * x65 - kr25 * x66
   GO:0006461
97. v73: Ras-GDP + EGF-EGFRi*^2-GAP-Shc*-Grb2-Sos <=> EGF-EGFRi*^2-GAP-Shc*-Grb2-Sos-Ras-GDP
   rate = k18 * x26 * x66 - kr18 * x67
   GO:0006461
98. v74: EGF-EGFRi*^2-GAP-Shc*-Grb2-Sos-Ras-GDP <=> EGF-EGFRi*^2-GAP-Shc*-Grb2-Sos + Rasi-GTP
   rate = k19 * x67 - kr19 * x66 * x69
   GO:0043241
99. v75: Rasi-GTP + Raf <=> Rafi-Rasi-GTP
   rate = k28 * x69 * x41 - kr28 * x70
   GO:0006461
100. v76: Rafi-Rasi-GTP <=> Rasi-GTP* + Rafi*
   rate = k29 * x70 - kr29 * x71 * x72
   GO:0043241
101. v77: Rasi-GTP* + EGF-EGFRi*^2-GAP-Shc*-Grb2-Sos <=> EGF-EGFRi*^2-GAP-Shc*-Grb2-Sos-Ras-GTP
   rate = k20 * x71 * x66 - kr20 * x68
   GO:0006461
102. v78: EGF-EGFRi*^2-GAP-Shc*-Grb2-Sos-Ras-GTP <=> EGF-EGFRi*^2-GAP-Shc*-Grb2-Sos + Ras-GDP
   rate = k21 * x68 - kr21 * x66 * x26
   GO:0043241
103. v79: EGF-EGFRi*^2-GAP-Shc*-Grb2-Sos <=> EGF-EGFRi*^2-GAP + Shc*-Grb2-Sos
   rate = k32 * x66 - kr32 * x17 * x38
   GO:0043241
104. v8: EGF-EGFR*^2 + GAP <=> EGF-EGFR*^2-GAP
   rate = k8 * x5 * x14 - kr8 * x15
   GO:0006461
105. v80: EGF-EGFRi*^2-GAP-Grb2-Sos <=> EGF-EGFRi*^2-GAP + Grb2-Sos
   rate = k34 * x19 - kr34 * x17 * x30
   GO:0043241
106. v81: EGF-EGFRi*^2-GAP-Shc* <=> EGF-EGFRi*^2-GAP + Shc*
   rate = k37 * x64 - kr37 * x17 * x40
   GO:0043241
107. v82: EGF-EGFRi*^2-GAP-Shc*-Grb2 <=> EGF-EGFRi*^2-GAP + Shc*-Grb2
   rate = k37 * x65 - kr37 * x17 * x39
   GO:0043241
108. v83: Grb2-Sos + EGF-EGFRi*^2-GAP-Shc* <=> EGF-EGFRi*^2-GAP-Shc*-Grb2-Sos
   rate = k41 * x30 * x64 - kr41 * x66
   GO:0006461
109. v84: Phosphotase1 + Rafi* <=> Rafi*-P'ase
   rate = k42 * x44 * x72 - kr42 * x73
   GO:0006461
110. v85: Rafi*-P'ase <=> Raf + Phosphotase1
   rate = k43 * x73
   GO:0043241
111. v86: MEK + Rafi* <=> MEKi-Rafi*
   rate = k44 * x47 * x72 - kr44 * x74
   GO:0006461
112. v87: MEKi-Rafi* <=> MEKi-P + Rafi*
   rate = k45 * x74
   GO:0043241
113. v88: Rafi* + MEKi-P <=> MEKi-P-Rafi*
   rate = k44 * x72 * x75 - kr44 * x76
   GO:0006461
114. v89: MEKi-P-Rafi* <=> Rafi* + MEKi-PP
   rate = k47 * x76
   GO:0043241
115. v9: EGF-EGFR*^2-GAP-Grb2 => EGF-EGFRi*^2-GAP-Grb2
   rate = k7 * x23
116. v90: MEKi-PP + Phosphatase2 <=> MEKi-PP-P'ase2i
   rate = k48 * x77 * x53 - kr48 * x78
   GO:0006461
117. v91: MEKi-PP-P'ase2i <=> MEKi-P + Phosphatase2
   rate = k49 * x78
   GO:0043241
118. v92: Phosphatase2 + MEKi-P <=> MEKi-P-P'ase2i
   rate = k50 * x53 * x75 - kr50 * x79
   GO:0006461
119. v93: MEKi-P-P'ase2i <=> MEK + Phosphatase2
   rate = k49 * x79
   GO:0043241
120. v94: ERK + MEKi-PP <=> ERKi-MEKi-PP
   rate = k52 * x55 * x77 - kr52 * x80
   GO:0006461
121. v95: ERKi-MEKi-PP <=> ERKi-P + MEKi-PP
   rate = k53 * x80
   GO:0043241
122. v96: MEKi-PP + ERKi-P <=> ERKi-P-MEKi-PP
   rate = k52 * x77 * x81 - kr52 * x82
   GO:0006461
123. v97: ERKi-P-MEKi-PP <=> ERKi-PP + MEKi-PP
   rate = k55 * x82
   GO:0043241
124. v98: ERKi-PP + Phosphotase3 <=> ERKi-PP-P'ase3i
   rate = k56 * x83 * x60 - kr56 * x84
   GO:0006461
125. v99: ERKi-PP-P'ase3i <=> ERKi-P + Phosphotase3
   rate = k57 * x84
   GO:0043241

Rules and equations
- k5 = {1.55 if RT / (kr1 / (k1 * x1) + 1) < 3100; 0.2 if RT / (kr1 / (k1 * x1) + 1) > 100000; otherwise RT / (kr1 / (k1 * x1) + 1) * (-1.35e-05) + 1.55}
- C = RT / (kr1 / (k1 * x1) + 1)
- EGF_EGFR_act = x5 + x7 + x15 + x23 + x25 + x27 + x29 + x32 + x33 + x34 + x35 + x36 + x37 + x88 + x89 + x90 + x91 + x92 + x93 + x94 + x8 + x11 + x17 + x18 + x19 + x20 + x21 + x63 + x64 + x65 + x66 + x67 + x68
- SHC_P_t = x33 + x34 + x35 + x36 + x37 + x38 + x39 + x40 + x91 + x92 + x93 + x94 + x64 + x65 + x66 + x67 + x68
- Raf_act = x45 + x46 + x48 + x50 + x72 + x73 + x74 + x76
- ERK_PP = x59 + x83
- MEK_PP = x51 + x77
- Ras_GTP = x42 + x28 + x70 + x69

Parameters
Km36 = 7.71978e+14; RT (total_Receptors) = 50000; Vm36 = 615.033; k1 = 0.00237252; k10 = 3803.73; k11 = 0.000480156; k12 = 31.7187; k13 = 0.454561; k14 = 6.37057e-07; k15 = 46468.8; k16 = 0.000402131; k17 = 0.000309921
k18 = 0.00446394; k19 = 349.772; k2 = 0.000480156; k20 = 5.17656e-05; k21 = 0.47229; k22 = 0.000144555; k23 = 420.336; k24 = 0.00717884; k25 = 0.000687121; k28 = 9.82608e-06; k29 = 931.109; k3 = 31.7187
k32 = 14.1991; k33 = 10.9621; k34 = 0.2468; k35 = 1.83606; k37 = 29.3469; k4 = 3.04729e-05; k40 = 7.40996e-05; k41 = 0.00152282; k42 = 0.00968817; k43 = 51.6095; k44 = 0.00140662; k45 = 6340.08
k47 = 1632.42; k48 = 0.000687412; k49 = 10.731; k50 = 0.000546445; k52 = 0.00382657; k53 = 62181.8; k55 = 1120.4; k56 = 0.00470023; k57 = 19.7518; k58 = 0.000171451; k59 = 6.40935; k6 = 0.000412321
k60 = 0.086932; k61 = 0.00649914; k7 = 0.00301132; k8 = 0.000517411; kr1 = 0.114625; kr10 = 171.695; kr11 = 0.510054; kr12 = 2.22099; kr14 = 196.648; kr16 = 0.450931; kr17 = 2.52409; kr18 = 11.1361
kr19 = 5.84737e-06; kr2 = 0.510054; kr20 = 12.816; kr21 = 1.71444e-05; kr22 = 0.622046; kr23 = 17.3932; kr24 = 563.213; kr25 = 1.21813; kr28 = 0.968362; kr29 = 0.000109661; kr3 = 2.22099; kr32 = 5.54527e-05
kr33 = 1.7886e-05; kr34 = 0.000128329; kr35 = 0.000386643; kr37 = 5.47704e-06; kr4 = 0.123083; kr40 = 2.74888; kr41 = 44.6017; kr42 = 1.8704; kr44 = 0.598519; kr48 = 1489.02; kr50 = 9.95494; kr52 = 19.8528
kr56 = 1.22963; kr58 = 0.113817; kr6 = 0.294324; kr8 = 0.905894

This is jenkinson1 (SBML model, repository ICB-DCM/solverstudy).

Organism: Homo sapiens